deoxynucleoside kinase
Rhea reaction RHEA:19129

Enzyme classification: EC 2.7.1.145, deoxynucleoside kinase; EC 2.7.1.21, thymidine kinase
Equation: thymidine + ATP = dTMP + ADP + H(+)
Left side:
- thymidine: CHEBI:17748; formula C10H14N2O5, charge 0; SMILES Cc1cn([C@H]2C[C@H](O)[C@@H](CO)O2)c(=O)[nH]c1=O
- ATP [ATP(4−)]: CHEBI:30616; formula C10H12N5O13P3, charge -4; SMILES Nc1ncnc2c1ncn2[C@@H]1O[C@H](COP(=O)([O-])OP(=O)([O-])OP(=O)([O-])[O-])[C@@H](O)[C@H]1O
Right side:
- dTMP [dTMP(2−)]: CHEBI:63528; formula C10H13N2O8P, charge -2; SMILES Cc1cn([C@H]2C[C@H](O)[C@@H](COP(=O)([O-])[O-])O2)c(=O)[nH]c1=O
- ADP [ADP(3−)]: CHEBI:456216; formula C10H12N5O10P2, charge -3; SMILES Nc1ncnc2c1ncn2[C@@H]1O[C@H](COP(=O)([O-])OP(=O)([O-])[O-])[C@@H](O)[C@H]1O
- H(+) [hydron]: CHEBI:15378; formula H, charge 1; SMILES [H+]
Reaction SMILES (left to right): CC1=CN([C@H]2C[C@H](O)[C@@H](CO)O2)C(=O)NC1=O.NC1=NC=NC2=C1N=CN2[C@@H]1O[C@H](COP(=O)([O-])OP(=O)([O-])OP(=O)([O-])[O-])[C@@H](O)[C@H]1O>>CC1=CN([C@H]2C[C@H](O)[C@@H](COP(=O)([O-])[O-])O2)C(=O)NC1=O.NC1=NC=NC2=C1N=CN2[C@@H]1O[C@H](COP(=O)([O-])OP(=O)([O-])[O-])[C@@H](O)[C@H]1O.[H+]
Status: approved, chemically balanced.
Gene Ontology function: GO:0004797 thymidine kinase activity
Cross-references: Reactome R-HSA-73632.5; EcoCyc THYKI-RXN; MetaCyc THYKI-RXN; KEGG R01567
Specific form of: a 2'-deoxyribonucleoside + ATP = a 2'-deoxyribonucleoside 5'-phosphate + ADP + H(+) (RHEA:12140)

Enzymes curated in Swiss-Prot (256 proteins, 253 organisms):
- Arabidopsis thaliana (Mouse-ear cress): TK1B, Thymidine kinase b (F4KBF5; experimental; PMID:22897443, PMID:23351158); TK1A, Thymidine kinase a (Q9S750; experimental; PMID:22897443, PMID:23351158)
- Dictyostelium discoideum (Social amoeba): thyB, Thymidine kinase 1 (Q27564; experimental; PMID:17448496)
- Equine herpesvirus 4 (strain 1942) (EHV-4) (Equine rhinopneumonitis virus): TK, Thymidine kinase (P24425; experimental; PMID:14527394)
- Homo sapiens (Human): TK2, Thymidine kinase 2, mitochondrial (O00142; physiological direction left-to-right; experimental; PMID:11687801, PMID:9989599); TK1, Thymidine kinase, cytosolic (P04183; physiological direction left-to-right; experimental; PMID:14697231, PMID:22385435)
- Human herpesvirus 1 (strain 17) (HHV-1) (Human herpes simplex virus 1): TK, Thymidine kinase (P0DTH5; experimental; PMID:11056041)
- Mus musculus (Mouse): Tk1, Thymidine kinase, cytosolic (P04184; physiological direction left-to-right; by similarity); Tk2, Thymidine kinase 2, mitochondrial (Q9R088; physiological direction left-to-right; experimental; PMID:11023833)
- Ureaplasma parvum serovar 3 (strain ATCC 700970): tdk, Thymidine kinase (Q9PPP5; experimental; PMID:16336273)
- Vaccinia virus (strain Ankara) (VACV): OPG101, Thymidine kinase (O57203; experimental; PMID:17062140)
- Acanthamoeba polyphaga mimivirus (APMV): TK, Thymidine kinase (Q5UP25)
- African swine fever virus (isolate Pig/Kenya/KEN-50/1950) (ASFV): Ken-062, Thymidine kinase (P0C8I3)
- African swine fever virus (isolate Tick/Malawi/Lil 20-1/1983) (ASFV): Mal-058, Thymidine kinase (P0C8I4)
- African swine fever virus (isolate Tick/South Africa/Pretoriuskop Pr4/1996) (ASFV): Pret-062, Thymidine kinase (P0C8I5)
- African swine fever virus (isolate Warthog/Namibia/Wart80/1980) (ASFV): War-060, Thymidine kinase (P0C8I6)
- African swine fever virus (strain Badajoz 1971 Vero-adapted) (Ba71V) (ASFV): Ba71V-050, Thymidine kinase (P18555)
- Agrobacterium fabrum (strain C58 / ATCC 33970) (Agrobacterium tumefaciens (strain C58)): tdk, Thymidine kinase (Q7CXF9; by sequence model)
- Albidiferax ferrireducens (strain ATCC BAA-621 / DSM 15236 / T118) (Rhodoferax ferrireducens): tdk, Thymidine kinase (Q21Q74; by sequence model)
- Alcelaphine herpesvirus 1 (strain C500) (AlHV-1) (Malignant catarrhal fever virus): TK, Thymidine kinase (O36371; by sequence model)
- Alcelaphine herpesvirus 1 (strain WC11) (AlHV-1) (Malignant catarrhal fever virus): TK, Thymidine kinase (P33802; by sequence model)
- Aliivibrio fischeri (strain ATCC 700601 / ES114) (Vibrio fischeri): tdk, Thymidine kinase (Q5E4F2; by sequence model)
- Amsacta moorei entomopoxvirus (AmEPV): TK, Thymidine kinase (P28852)
- Anoxybacillus flavithermus (strain DSM 21510 / WK1): tdk, Thymidine kinase (B7GMH4; by sequence model)
- Aster yellows witches'-broom phytoplasma (strain AYWB): tdk, Thymidine kinase (Q2NIM1; by sequence model)
- Bacillus anthracis: tdk, Thymidine kinase (Q81JX0; by sequence model)
- Bacillus anthracis (strain A0248): tdk, Thymidine kinase (C3P292; by sequence model)
- Bacillus anthracis (strain CDC 684 / NRRL 3495): tdk, Thymidine kinase (C3LFK4; by sequence model)
- Bacillus cereus (strain 03BB102): tdk, Thymidine kinase (C1F0Q7; by sequence model)
- Bacillus cereus (strain AH187): tdk, Thymidine kinase (B7HY90; by sequence model)
- Bacillus cereus (strain AH820): tdk, Thymidine kinase (B7JHF2; by sequence model)
- Bacillus cereus (strain ATCC 10987 / NRS 248): tdk, Thymidine kinase (Q72XC1; by sequence model)
- Bacillus cereus (strain ATCC 14579 / DSM 31 / CCUG 7414 / JCM 2152 / NBRC 15305 / NCIMB 9373 / NCTC 2599 / NRRL B-3711): tdk, Thymidine kinase (Q814U0; by sequence model)
- Bacillus cereus (strain B4264): tdk, Thymidine kinase (B7HFM8; by sequence model)
- Bacillus cereus (strain G9842): tdk, Thymidine kinase (B7IQY3; by sequence model)
- Bacillus cereus (strain Q1): tdk, Thymidine kinase (B9IRW3; by sequence model)
- Bacillus cereus (strain ZK / E33L): tdk, Thymidine kinase (Q630R8; by sequence model)
- Bacillus cytotoxicus (strain DSM 22905 / CIP 110041 / 391-98 / NVH 391-98): tdk, Thymidine kinase (A7GV80; by sequence model)
- Bacillus licheniformis (strain ATCC 14580 / DSM 13 / JCM 2505 / CCUG 7422 / NBRC 12200 / NCIMB 9375 / NCTC 10341 / NRRL NRS-1264 / Gibson 46): tdk, Thymidine kinase (Q65DU6; by sequence model)
- Bacillus mycoides (strain KBAB4) (Bacillus weihenstephanensis): tdk, Thymidine kinase (A9VSC8; by sequence model)
- Bacillus pumilus (strain SAFR-032): tdk, Thymidine kinase (A8FID5; by sequence model)
- Bacillus subtilis (strain 168): tdk, Thymidine kinase (Q03221; by sequence model)
- Bacillus subtilis subsp. natto: tdk, Thymidine kinase (O52951)
- Bacillus thuringiensis (strain Al Hakam): tdk, Thymidine kinase (A0RLB6; by sequence model)
- Bacillus thuringiensis subsp. konkukian (strain 97-27): tdk, Thymidine kinase (Q6HAV3; by sequence model)
- Bacillus velezensis (strain DSM 23117 / BGSC 10A6 / LMG 26770 / FZB42) (Bacillus amyloliquefaciens subsp. plantarum): tdk, Thymidine kinase (A7Z9S5; by sequence model)
- Bacteroides fragilis (strain ATCC 25285 / DSM 2151 / CCUG 4856 / JCM 11019 / LMG 10263 / NCTC 9343 / Onslow / VPI 2553 / EN-2): tdk, Thymidine kinase (Q5LHP5; by sequence model)
- Bacteroides fragilis (strain YCH46): tdk, Thymidine kinase (Q64YL9; by sequence model)
- Bacteroides thetaiotaomicron (strain ATCC 29148 / DSM 2079 / JCM 5827 / CCUG 10774 / NCTC 10582 / VPI-5482 / E50): tdk, Thymidine kinase (Q8A5G4; by sequence model)
- Bdellovibrio bacteriovorus (strain ATCC 15356 / DSM 50701 / NCIMB 9529 / HD100): tdk, Thymidine kinase (Q6MHW4; by sequence model)
- Blochmanniella floridana: tdk, Thymidine kinase (Q7VQZ6; by sequence model)
- Blochmanniella pennsylvanica (strain BPEN): tdk, Thymidine kinase (Q492N1; by sequence model)
- Bos taurus (Bovine): TK1, Thymidine kinase, cytosolic (A5D7R8; physiological direction left-to-right; by similarity)
- Bovine herpesvirus 1 (strain 6660) (BoHV-1) (Infectious bovine rhinotracheitis virus): TK, Thymidine kinase (P24096; by sequence model)
- Bovine herpesvirus 1.2 (strain Q3932) (BoHV-1) (Infectious bovine rhinotracheitis virus): TK, Thymidine kinase (P24424; by sequence model)
- Bovine herpesvirus 2 (strain BHM-1) (BoHV-2) (Bovine mammillitis virus): TK, Thymidine kinase (P22649; by sequence model)
- Bovine herpesvirus 5 (strain N569) (BoHV-5) (Bovine encephalitis herpesvirus): TK, Thymidine kinase (P36226; by sequence model)
- Caldanaerobacter subterraneus subsp. tengcongensis (strain DSM 15242 / JCM 11007 / NBRC 100824 / MB4) (Thermoanaerobacter tengcongensis): tdk, Thymidine kinase (Q8RDA1; by sequence model)
- Chloroflexus aggregans (strain MD-66 / DSM 9485): tdk, Thymidine kinase (B8G6Y1; by sequence model)
- Chloroflexus aurantiacus (strain ATCC 29364 / DSM 637 / Y-400-fl): tdk, Thymidine kinase (B9LJ65; by sequence model)
- Chloroflexus aurantiacus (strain ATCC 29366 / DSM 635 / J-10-fl): tdk, Thymidine kinase (A9WGI6; by sequence model)
- Choristoneura biennis entomopoxvirus (CbEPV): TK, Thymidine kinase (Q05879)
- Choristoneura fumiferana entomopoxvirus (CfEPV): TK, Thymidine kinase (Q05880)
- Chromobacterium violaceum (strain ATCC 12472 / DSM 30191 / JCM 1249 / CCUG 213 / NBRC 12614 / NCIMB 9131 / NCTC 9757 / MK): tdk, Thymidine kinase (Q7NVK0; by sequence model)
- Clostridium acetobutylicum (strain ATCC 824 / DSM 792 / JCM 1419 / IAM 19013 / LMG 5710 / NBRC 13948 / NRRL B-527 / VKM B-1787 / 2291 / W): tdk, Thymidine kinase (Q97F65; by sequence model)
- Clostridium botulinum (strain 657 / Type Ba4): tdk, Thymidine kinase (C3KYH2; by sequence model)
- Clostridium botulinum (strain ATCC 19397 / Type A): tdk, Thymidine kinase (A7FQF9; by sequence model)
- Clostridium botulinum (strain Hall / ATCC 3502 / NCTC 13319 / Type A): tdk, Thymidine kinase (A5HY32; by sequence model)
- Clostridium botulinum (strain Kyoto / Type A2): tdk, Thymidine kinase (C1FQ94; by sequence model)
- Clostridium botulinum (strain Langeland / NCTC 10281 / Type F): tdk, Thymidine kinase (A7G9N9; by sequence model)
- Clostridium botulinum (strain Loch Maree / Type A3): tdk, Thymidine kinase (B1KSQ8; by sequence model)
- Clostridium botulinum (strain Okra / Type B1): tdk, Thymidine kinase (B1IE18; by sequence model)
- Clostridium tetani (strain Massachusetts / E88): tdk, Thymidine kinase (Q898Y8; by sequence model)
- Colwellia psychrerythraea (strain 34H / ATCC BAA-681) (Vibrio psychroerythus): tdk, Thymidine kinase (Q483R5; by sequence model)
- Coprothermobacter proteolyticus (strain ATCC 35245 / DSM 5265 / OCM 4 / BT): tdk, Thymidine kinase (B5Y8S5; by sequence model)
- Coxiella burnetii (strain RSA 493 / Nine Mile phase I): tdk, Thymidine kinase (Q83A42; by sequence model)
- Cricetulus griseus (Chinese hamster) (Cricetulus barabensis griseus): TK1, Thymidine kinase, cytosolic (P09768; physiological direction left-to-right; by similarity)
- Cutibacterium acnes (strain DSM 16379 / KPA171202) (Propionibacterium acnes): tdk, Thymidine kinase (Q6A8W6; by sequence model)
- Deinococcus deserti (strain DSM 17065 / CIP 109153 / LMG 22923 / VCD115): tdk, Thymidine kinase (C1D0Z6; by sequence model)
- Deinococcus radiodurans (strain ATCC 13939 / DSM 20539 / JCM 16871 / CCUG 27074 / LMG 4051 / NBRC 15346 / NCIMB 9279 / VKM B-1422 / R1): tdk, Thymidine kinase (Q9RSY5; by sequence model)
- Dictyoglomus thermophilum (strain ATCC 35947 / DSM 3960 / H-6-12): tdk, Thymidine kinase (B5YDB0; by sequence model)
- Dictyoglomus turgidum (strain DSM 6724 / Z-1310): tdk, Thymidine kinase (B8E001; by sequence model)
- Elephantid herpesvirus 1 (isolate Asian elephant/Berlin/Kiba/1998) (EIHV-1) (Elephant endotheliotropic herpesvirus): TK, Thymidine kinase (Q18LE8; by sequence model)
- Encephalitozoon cuniculi (strain GB-M1) (Microsporidian parasite): TK, Thymidine kinase (O96720)
- Enterobacteria phage T4 (Bacteriophage T4): TK, Thymidine kinase (P13300)
- Enterococcus faecalis (strain ATCC 700802 / V583): tdk, Thymidine kinase (Q831F5; by sequence model)
- Epstein-Barr virus (strain AG876) (HHV-4) (Human herpesvirus 4): TK, Thymidine kinase (Q1HVD1; by sequence model)
- Epstein-Barr virus (strain B95-8) (HHV-4) (Human herpesvirus 4): TK, Thymidine kinase (P03177; by sequence model)
- Equine herpesvirus 1 (strain Ab4p) (EHV-1) (Equine abortion virus): TK, Thymidine kinase (P69185; by sequence model)
- Equine herpesvirus 1 (strain HVS25A) (EHV-1) (Equine abortion virus): TK, Thymidine kinase (P69186; by sequence model)
- Equine herpesvirus 2 (strain 86/87) (EHV-2): TK, Thymidine kinase (Q66624; by sequence model)
- Escherichia coli (strain K12): tdk, Thymidine kinase (P23331; by sequence model)
- Escherichia coli O157:H7: tdk, Thymidine kinase (P0A3L9; by sequence model)
- Escherichia coli O6:H1 (strain CFT073 / ATCC 700928 / UPEC): tdk, Thymidine kinase (Q8FHX4; by sequence model)
- Feline herpesvirus 1 (FeHV-1) (Feline viral rhinotracheitis virus): TK, Thymidine kinase (P13159; by sequence model)
- Fowlpox virus (strain NVSL) (FPV): TK, Thymidine kinase (P10052)
- Francisella tularensis subsp. holarctica (strain LVS): tdk, Thymidine kinase (Q2A3U3; by sequence model)
- Francisella tularensis subsp. tularensis (strain SCHU S4 / Schu 4): tdk, Thymidine kinase (Q5NH50; by sequence model)
- Gallid herpesvirus 2 (strain Chicken/Md5/ATCC VR-987) (GaHV-2) (Marek's disease herpesvirus type 1): TK, Thymidine kinase (Q9E6P5; by sequence model)
- Gallid herpesvirus 2 (strain RB-1b) (GaHV-2) (Marek's disease herpesvirus type 1): TK, Thymidine kinase (P17653; by sequence model)
- Gallus gallus (Chicken): TK1, Thymidine kinase, cytosolic (P04047; physiological direction left-to-right; by similarity)
- Geobacillus kaustophilus (strain HTA426): tdk, Thymidine kinase (Q5KUH1; by sequence model)
- Geobacillus sp. (strain WCH70): tdk, Thymidine kinase (C5D9N8; by sequence model)
- Geobacillus thermodenitrificans (strain NG80-2): tdk, Thymidine kinase (A4ITL0; by sequence model)
- Haemophilus ducreyi (strain 35000HP / ATCC 700724): tdk, Thymidine kinase (Q7VLH2; by sequence model)
- Haemophilus influenzae (strain 86-028NP): tdk, Thymidine kinase (Q4QN19; by sequence model)
- Haemophilus influenzae (strain ATCC 51907 / DSM 11121 / KW20 / Rd): tdk, Thymidine kinase (P44309; by sequence model)
- Halalkalibacterium halodurans (strain ATCC BAA-125 / DSM 18197 / FERM 7344 / JCM 9153 / C-125) (Bacillus halodurans): tdk, Thymidine kinase (Q9K6F0; by sequence model)
- Halobacterium salinarum (strain ATCC 29341 / DSM 671 / R1): tdk, Thymidine kinase (B0R5S5; by sequence model)
- Halobacterium salinarum (strain ATCC 700922 / JCM 11081 / NRC-1) (Halobacterium halobium): tdk, Thymidine kinase (Q9HPQ9; by sequence model)
- Haloquadratum walsbyi (strain DSM 16790 / HBSQ001): tdk, Thymidine kinase (Q18J88; by sequence model)
- Human herpesvirus 1 (HHV-1) (Human herpes simplex virus 1): TK, Thymidine kinase (Q9QNF7; by sequence model)
- Human herpesvirus 1 (strain CL101) (HHV-1) (Human herpes simplex virus 1): TK, Thymidine kinase (P06478; by sequence model)
- Human herpesvirus 1 (strain HFEM) (HHV-1) (Human herpes simplex virus 1): TK, Thymidine kinase (P08333; by sequence model)
- Human herpesvirus 1 (strain KOS) (HHV-1) (Human herpes simplex virus 1): TK, Thymidine kinase (P17402; by sequence model)
- Human herpesvirus 1 (strain SC16) (HHV-1) (Human herpes simplex virus 1): TK, Thymidine kinase (P06479; by sequence model)
- Human herpesvirus 2 (strain 333) (HHV-2) (Human herpes simplex virus 2): TK, Thymidine kinase (P04407; by sequence model)
- Human herpesvirus 2 (strain HG52) (HHV-2) (Human herpes simplex virus 2): TK, Thymidine kinase (P89446; by sequence model)
- Human herpesvirus 4 (strain GD1) (HHV-4): TK, Thymidine kinase (Q3KSQ2; by sequence model)
- Human herpesvirus 8 type P (isolate GK18) (HHV-8) (Kaposi's sarcoma-associated herpesvirus): TK, Thymidine kinase (F5HB62; by sequence model)
- Ictalurid herpesvirus 1 (strain Auburn) (IcHV-1) (Channel catfish herpesvirus): TK, Thymidine kinase (P28855)
- Idiomarina loihiensis (strain ATCC BAA-735 / DSM 15497 / L2-TR): tdk, Thymidine kinase (Q5QWC7; by sequence model)
- Infectious laryngotracheitis virus (strain Thorne V882) (ILTV) (Gallid herpesvirus 1): TK, Thymidine kinase (P23983; by sequence model)
- Jannaschia sp. (strain CCS1): tdk, Thymidine kinase (Q28M21; by sequence model)
- Lactiplantibacillus plantarum (strain ATCC BAA-793 / NCIMB 8826 / WCFS1) (Lactobacillus plantarum): tdk, Thymidine kinase (Q88UT1; by sequence model)
- Lactobacillus acidophilus (strain ATCC 700396 / NCK56 / N2 / NCFM): tdk, Thymidine kinase (Q5FKZ1; by sequence model)
- Lactobacillus johnsonii (strain CNCM I-12250 / La1 / NCC 533): tdk, Thymidine kinase (Q74K26; by sequence model)
- Lactococcus lactis subsp. lactis (strain IL1403) (Streptococcus lactis): tdk, Thymidine kinase (Q9CHX5; by sequence model)
- Latilactobacillus sakei subsp. sakei (strain 23K) (Lactobacillus sakei subsp. sakei): tdk, Thymidine kinase (Q38WJ3; by sequence model)
- Legionella pneumophila (strain Lens): tdk, Thymidine kinase (Q5WYR3; by sequence model)
- Legionella pneumophila (strain Paris): tdk, Thymidine kinase (Q5X7B5; by sequence model)
- Legionella pneumophila subsp. pneumophila (strain Philadelphia 1 / ATCC 33152 / DSM 7513): tdk, Thymidine kinase (Q5ZXU5; by sequence model)
- Listeria innocua serovar 6a (strain ATCC BAA-680 / CLIP 11262): tdk, Thymidine kinase (Q927U9; by sequence model)
- Listeria monocytogenes serotype 4b (strain F2365): tdk, Thymidine kinase (Q71WN4; by sequence model)
- Listeria monocytogenes serovar 1/2a (strain ATCC BAA-679 / EGD-e): tdk, Thymidine kinase (Q8Y4A7; by sequence model)
- Macaca fascicularis (Crab-eating macaque) (Cynomolgus monkey): TK2, Thymidine kinase 2, mitochondrial (Q9N0C5; physiological direction left-to-right; by similarity)
- Macrococcoides caseolyticum (strain JCSC5402) (Macrococcus caseolyticus): tdk, Thymidine kinase (B9E8G2; by sequence model)
- Malacoplasma penetrans (strain HF-2) (Mycoplasma penetrans): tdk, Thymidine kinase (Q8EU99; by sequence model)
- Mannheimia succiniciproducens (strain KCTC 0769BP / MBEL55E): tdk, Thymidine kinase (Q65RN9; by sequence model)
- Meleagrid herpesvirus 1 (MeHV-1) (Turkey herpesvirus): TK, Thymidine kinase (P25987; by sequence model)
- Meleagrid herpesvirus 1 (strain FC126) (MeHV-1) (Turkey herpesvirus): TK, Thymidine kinase (P13157; by sequence model)
- Mesomycoplasma hyopneumoniae (strain 232) (Mycoplasma hyopneumoniae): tdk, Thymidine kinase (Q5ZZT0; by sequence model)
- Mesomycoplasma hyopneumoniae (strain 7448) (Mycoplasma hyopneumoniae): tdk, Thymidine kinase (Q4A7B8; by sequence model)
- Mesomycoplasma hyopneumoniae (strain J / ATCC 25934 / NCTC 10110) (Mycoplasma hyopneumoniae): tdk, Thymidine kinase (Q4A977; by sequence model)
- Mesoplasma florum (strain ATCC 33453 / NBRC 100688 / NCTC 11704 / L1) (Acholeplasma florum): tdk, Thymidine kinase (Q6F0I2; by sequence model)
- Mesorhizobium japonicum (strain LMG 29417 / CECT 9101 / MAFF 303099) (Mesorhizobium loti (strain MAFF 303099)): tdk, Thymidine kinase (Q98HR4; by sequence model)
- Metamycoplasma arthritidis (strain 158L3-1) (Mycoplasma arthritidis): tdk, Thymidine kinase (B3PM40; by sequence model)
- Monkeypox virus (MPXV): OPG101, Thymidine kinase (A0A7H0DN73; by similarity)
- Monkeypox virus (strain Zaire-96-I-16) (MPXV): OPG101, Thymidine kinase (P04363; by similarity)
- Mycoplasma capricolum subsp. capricolum (strain California kid / ATCC 27343 / NCTC 10154): tdk, Thymidine kinase (Q2SSX9; by sequence model)
- Mycoplasma mobile (strain ATCC 43663 / 163K / NCTC 11711) (Mesomycoplasma mobile): tdk, Thymidine kinase (Q6KH30; by sequence model)
- Mycoplasma mycoides subsp. mycoides SC (strain CCUG 32753 / NCTC 10114 / PG1): tdk, Thymidine kinase (Q8VVL0; by sequence model)
- Mycoplasmoides gallisepticum (strain R(low / passage 15 / clone 2)) (Mycoplasma gallisepticum): tdk, Thymidine kinase (Q8RLE0; by sequence model)
- Mycoplasmoides genitalium (strain ATCC 33530 / DSM 19775 / NCTC 10195 / G37) (Mycoplasma genitalium): tdk, Thymidine kinase (P47280; by sequence model)
- Mycoplasmoides pneumoniae (strain ATCC 29342 / M129 / Subtype 1) (Mycoplasma pneumoniae): tdk, Thymidine kinase (P75070; by sequence model)
- Myxoma virus (strain Lausanne) (MYXV): TK, Thymidine kinase (Q9Q8N6)
- Myxoma virus (strain Uriarra) (MYXV): TK, Thymidine kinase (P28851)
- Novosphingobium aromaticivorans (strain ATCC 700278 / DSM 12444 / CCUG 56034 / CIP 105152 / NBRC 16084 / F199): tdk, Thymidine kinase (Q2G5F0; by sequence model)
- Oceanobacillus iheyensis (strain DSM 14371 / CIP 107618 / JCM 11309 / KCTC 3954 / HTE831): tdk, Thymidine kinase (Q8EM59; by sequence model)
- Onion yellows phytoplasma (strain OY-M): tdk, Thymidine kinase (Q6YRB1; by sequence model)
- Oryza sativa subsp. japonica (Rice): TK, Thymidine kinase (O81263)
- Pasteurella multocida (strain Pm70): tdk, Thymidine kinase (P57926; by sequence model)
- Pectobacterium atrosepticum (strain SCRI 1043 / ATCC BAA-672) (Erwinia carotovora subsp. atroseptica): tdk, Thymidine kinase (Q6D4R3; by sequence model)
- Phocaeicola vulgatus (strain ATCC 8482 / DSM 1447 / JCM 5826 / CCUG 4940 / NBRC 14291 / NCTC 11154) (Bacteroides vulgatus): tdk, Thymidine kinase (A6L1E7; by sequence model)
- Photobacterium profundum (strain SS9): tdk, Thymidine kinase (Q6LT81; by sequence model)
- Photorhabdus laumondii subsp. laumondii (strain DSM 15139 / CIP 105565 / TT01) (Photorhabdus luminescens subsp. laumondii): tdk, Thymidine kinase (Q7N457; by sequence model)
- Porphyromonas gingivalis (strain ATCC 33277 / DSM 20709 / CIP 103683 / JCM 12257 / NCTC 11834 / 2561): tdk, Thymidine kinase (B2RJJ6; by sequence model)
- Porphyromonas gingivalis (strain ATCC BAA-308 / W83): tdk, Thymidine kinase (Q7MVV7; by sequence model)
- Pseudoalteromonas translucida (strain TAC 125): tdk, Thymidine kinase (Q3IBU5; by sequence model)
- Pseudothermotoga lettingae (strain ATCC BAA-301 / DSM 14385 / NBRC 107922 / TMO) (Thermotoga lettingae): tdk, Thymidine kinase (A8F7B3; by sequence model)
- Psittacid herpesvirus 1 (isolate Amazon parrot/-/97-0001/1997) (PsHV-1) (Pacheco's disease virus): TK, Thymidine kinase (Q6UDK9; by sequence model)
- Pyrobaculum aerophilum (strain ATCC 51768 / DSM 7523 / JCM 9630 / CIP 104966 / NBRC 100827 / IM2): tdk, Thymidine kinase (Q8ZV53; by sequence model)
- Rabbit fibroma virus (strain Kasza) (RFV) (Shope fibroma virus (strain Kasza)): TK, Thymidine kinase (P07605)
- Raccoon poxvirus (RCN): OPG101, Thymidine kinase (Q90029; by similarity)
- Rattus norvegicus (Rat): Tk1, Thymidine kinase, cytosolic (P27158; physiological direction left-to-right; by similarity)
- Rhizobium etli (strain ATCC 51251 / DSM 11541 / JCM 21823 / NBRC 15573 / CFN 42): tdk, Thymidine kinase (Q2K5N6; by sequence model)
- Rhizobium meliloti (strain 1021) (Ensifer meliloti) (Sinorhizobium meliloti): tdk, Thymidine kinase (Q92N38; by sequence model)
- Rhodopirellula baltica (strain DSM 10527 / NCIMB 13988 / SH1): tdk, Thymidine kinase (Q7UFR1; by sequence model)
- Rhodothermus sp. (strain ITI 518): tdk, Thymidine kinase (Q9ZIG2; by sequence model)
- Roseiflexus castenholzii (strain DSM 13941 / HLO8): tdk, Thymidine kinase (A7NI79; by sequence model)
- Roseiflexus sp. (strain RS-1): tdk, Thymidine kinase (A5UZV5; by sequence model)
- Ruegeria pomeroyi (strain ATCC 700808 / DSM 15171 / DSS-3) (Silicibacter pomeroyi): tdk, Thymidine kinase (Q5LUY8; by sequence model)
- Saimiriine herpesvirus 1 (strain MV-5-4-PSL) (SaHV-1) (Marmoset herpesvirus): TK, Thymidine kinase (P04408; by sequence model)
- Saimiriine herpesvirus 2 (strain 11) (SaHV-2) (Herpesvirus saimiri): TK, Thymidine kinase (P21293; by sequence model)
- Salinibacter ruber (strain DSM 13855 / M31): tdk, Thymidine kinase (Q2RZH4; by sequence model)
- Salmonella choleraesuis (strain SC-B67): tdk, Thymidine kinase (Q57NR0; by sequence model)
- Salmonella paratyphi A (strain ATCC 9150 / SARB42): tdk, Thymidine kinase (Q5PCT4; by sequence model)
- Salmonella typhi: tdk, Thymidine kinase (Q8XFQ8; by sequence model)
- Salmonella typhimurium (strain LT2 / SGSC1412 / ATCC 700720): tdk, Thymidine kinase (Q7CQF3; by sequence model)
- Sheeppox virus (strain KS-1) (SPPV) (Capripoxvirus (strain KS-1)): TK, Thymidine kinase (P16600)
- Shewanella oneidensis (strain ATCC 700550 / JCM 31522 / CIP 106686 / LMG 19005 / NCIMB 14063 / MR-1): tdk, Thymidine kinase (Q8ECK0; by sequence model)
- Shigella boydii serotype 4 (strain Sb227): tdk, Thymidine kinase (Q31ZS8; by sequence model)
- Shigella dysenteriae serotype 1 (strain Sd197): tdk, Thymidine kinase (Q32GW8; by sequence model)
- Shigella flexneri: tdk, Thymidine kinase (P0A3M0; by sequence model)
- Shigella sonnei (strain Ss046): tdk, Thymidine kinase (Q3Z0V3; by sequence model)
- Shouchella clausii (strain KSM-K16) (Alkalihalobacillus clausii): tdk, Thymidine kinase (Q5WB52; by sequence model)
- Staphylococcus aureus (strain COL): tdk, Thymidine kinase (Q5HE81; by sequence model)
- Staphylococcus aureus (strain MRSA252): tdk, Thymidine kinase (Q6GEV6; by sequence model)
- Staphylococcus aureus (strain MSSA476): tdk, Thymidine kinase (Q6G7J1; by sequence model)
- Staphylococcus aureus (strain MW2): tdk, Thymidine kinase (Q8NVG5; by sequence model)
- Staphylococcus aureus (strain Mu50 / ATCC 700699): tdk, Thymidine kinase (P65230; by sequence model)
- Staphylococcus aureus (strain N315): tdk, Thymidine kinase (P65231; by sequence model)
- Staphylococcus aureus (strain USA300): tdk, Thymidine kinase (Q2FF09; by sequence model)
- Staphylococcus aureus (strain bovine RF122 / ET3-1): tdk, Thymidine kinase (Q2YUN4; by sequence model)
- Staphylococcus epidermidis (strain ATCC 12228 / FDA PCI 1200): tdk, Thymidine kinase (Q8CRM9; by sequence model)
- Staphylococcus epidermidis (strain ATCC 35984 / DSM 28319 / BCRC 17069 / CCUG 31568 / BM 3577 / RP62A): tdk, Thymidine kinase (Q5HMA3; by sequence model)
- Staphylococcus haemolyticus (strain JCSC1435): tdk, Thymidine kinase (Q4L800; by sequence model)
- Staphylococcus saprophyticus subsp. saprophyticus (strain ATCC 15305 / DSM 20229 / NCIMB 8711 / NCTC 7292 / S-41): tdk, Thymidine kinase (Q49Z66; by sequence model)
- Streptococcus agalactiae serotype III (strain NEM316): tdk, Thymidine kinase (Q8E5C2; by sequence model)
- Streptococcus agalactiae serotype Ia (strain ATCC 27591 / A909 / CDC SS700): tdk, Thymidine kinase (Q3K118; by sequence model)
- Streptococcus agalactiae serotype V (strain ATCC BAA-611 / 2603 V/R): tdk, Thymidine kinase (Q8DZM3; by sequence model)
- Streptococcus gordonii (strain Challis / ATCC 35105 / BCRC 15272 / CH1 / DL1 / V288): tdk, Thymidine kinase (P47848; by sequence model)
- Streptococcus mutans serotype c (strain ATCC 700610 / UA159): tdk, Thymidine kinase (Q8DU63; by sequence model)
- Streptococcus pneumoniae (strain ATCC BAA-255 / R6): tdk, Thymidine kinase (Q8DPZ6; by sequence model)
- Streptococcus pneumoniae serotype 4 (strain ATCC BAA-334 / TIGR4): tdk, Thymidine kinase (Q97R22; by sequence model)
- Streptococcus pyogenes serotype M1: tdk, Thymidine kinase (Q99ZP6; by sequence model)
- Streptococcus pyogenes serotype M18 (strain MGAS8232): tdk, Thymidine kinase (Q8P126; by sequence model)
- Streptococcus pyogenes serotype M28 (strain MGAS6180): tdk, Thymidine kinase (Q48TL1; by sequence model)
- Streptococcus pyogenes serotype M3 (strain ATCC BAA-595 / MGAS315): tdk, Thymidine kinase (P0DB96; by sequence model)
- Streptococcus pyogenes serotype M3 (strain SSI-1): tdk, Thymidine kinase (P0DB97; by sequence model)
- Streptococcus pyogenes serotype M6 (strain ATCC BAA-946 / MGAS10394): tdk, Thymidine kinase (Q5XC70; by sequence model)
- Streptococcus thermophilus (strain ATCC BAA-250 / LMG 18311): tdk, Thymidine kinase (Q5M4W5; by sequence model)
- Streptococcus thermophilus (strain CNRZ 1066): tdk, Thymidine kinase (Q5M0B8; by sequence model)
- Streptomyces avermitilis (strain ATCC 31267 / DSM 46492 / JCM 5070 / NBRC 14893 / NCIMB 12804 / NRRL 8165 / MA-4680): tdk, Thymidine kinase (Q82KI9; by sequence model)
- Streptomyces coelicolor (strain ATCC BAA-471 / A3(2) / M145): tdk, Thymidine kinase (O50519; by sequence model)
- Suid herpesvirus 1 (strain NIA-3) (SuHV-1) (Pseudorabies virus (strain NIA-3)): TK, Thymidine kinase (P27363; by sequence model)
- Swinepox virus (strain Kasza) (SWPV): TK, Thymidine kinase (P23335)
- Thermoanaerobacter pseudethanolicus (strain ATCC 33223 / 39E) (Clostridium thermohydrosulfuricum): tdk, Thymidine kinase (B0K7G9; by sequence model)
- Thermoanaerobacter sp. (strain X514): tdk, Thymidine kinase (B0K1F4; by sequence model)
- Thermococcus kodakarensis (strain ATCC BAA-918 / JCM 12380 / KOD1) (Pyrococcus kodakaraensis (strain KOD1)): tdk, Thymidine kinase (Q5JGT7; by sequence model)
- Thermotoga maritima (strain ATCC 43589 / DSM 3109 / JCM 10099 / NBRC 100826 / MSB8): tdk, Thymidine kinase (Q9WYN2)
- Thermotoga petrophila (strain ATCC BAA-488 / DSM 13995 / JCM 10881 / RKU-1): tdk, Thymidine kinase (A5IK18; by sequence model)
- Thermotoga sp. (strain RQ2): tdk, Thymidine kinase (B1L989; by sequence model)
- Ureaplasma parvum serovar 3 (strain ATCC 27815 / 27 / NCTC 11736): tdk, Thymidine kinase (B1AJN5; by sequence model)
- Ureaplasma urealyticum serovar 10 (strain ATCC 33699 / Western): tdk, Thymidine kinase (B5ZCA9; by sequence model)
- Vaccinia virus (strain Copenhagen) (VACV): OPG101, Thymidine kinase (P68564; by similarity)
- Vaccinia virus (strain Tian Tan) (VACV): OPG101, Thymidine kinase (Q9JFB7; by similarity)
- Vaccinia virus (strain Western Reserve) (VACV) (Vaccinia virus (strain WR)): OPG101, Thymidine kinase (P68563; by similarity)
- Varicella-zoster virus (strain Dumas) (HHV-3) (Human herpesvirus 3): TK, Thymidine kinase (P09250; by sequence model)
- Varicella-zoster virus (strain Oka vaccine) (HHV-3) (Human herpesvirus 3): TK, Thymidine kinase (P0C0E6; by sequence model)
- Variola virus: OPG101, Thymidine kinase (P0DOM8; by similarity)
- Variola virus (isolate Human/India/Ind3/1967) (VARV) (Smallpox virus): OPG101, Thymidine kinase (P0DOM7; by similarity)
- Vibrio cholerae serotype O1 (strain ATCC 39315 / El Tor Inaba N16961): tdk, Thymidine kinase (Q9KST9; by sequence model)
- Vibrio parahaemolyticus serotype O3:K6 (strain RIMD 2210633): tdk, Thymidine kinase (Q87QJ8; by sequence model)
- Vibrio vulnificus (strain CMCP6): tdk, Thymidine kinase (Q8D8R2; by sequence model)
- Vibrio vulnificus (strain YJ016): tdk, Thymidine kinase (Q7MLR4; by sequence model)
- Xanthomonas campestris pv. campestris (strain 8004): tdk, Thymidine kinase (Q4UNV0; by sequence model)
- Xanthomonas campestris pv. campestris (strain ATCC 33913 / DSM 3586 / NCPPB 528 / LMG 568 / P 25): tdk, Thymidine kinase (Q8P3C8; by sequence model)
- Xanthomonas citri pv. citri (strain 306): tdk, Thymidine kinase (Q8PEQ8; by sequence model)
- Xanthomonas euvesicatoria pv. vesicatoria (strain 85-10) (Xanthomonas campestris pv. vesicatoria): tdk, Thymidine kinase (Q3BM98; by sequence model)
- Xanthomonas oryzae pv. oryzae (strain KACC10331 / KXO85): tdk, Thymidine kinase (Q5H6C5; by sequence model)
- Xanthomonas oryzae pv. oryzae (strain MAFF 311018): tdk, Thymidine kinase (Q2P902; by sequence model)
- Yaba monkey tumor virus (strain VR587) (YMTV): TK, Thymidine kinase (Q90033)
- Yersinia pestis: tdk, Thymidine kinase (Q8ZEJ1; by sequence model)
- Yersinia pseudotuberculosis serotype I (strain IP32953): tdk, Thymidine kinase (Q66AM8; by sequence model)
- Zymomonas mobilis subsp. mobilis (strain ATCC 31821 / ZM4 / CP4): tdk, Thymidine kinase (Q5NQ29; by sequence model)

Literature: PMID:6293576, PMID:9461577, PMID:10692477, PMID:14114853, PMID:22897443, PMID:16336273, PMID:23351158, PMID:11056041, PMID:17448496, PMID:17062140, PMID:4407348, PMID:14527394
